Organism: Homo sapiens
Source: UniProt family, family

Members (5):
HM13, SPPL2A, SPPL2B, SPPL2C, SPPL3

Category: Peptidase A22B